Organism: Saccharomyces cerevisiae
Source: iPTMnet
Note: the organism is that of the substrates

Substrates (phosphorylation sites) (8):
- FUR4 (uracil permease): S45 (PhosphoGRID); S55 (PhosphoGRID); S56 (PhosphoGRID); PMID 10811641, 9418878
- UBR1 (E3 ubiquitin-protein ligase UBR1): S300 (RLIMS-P); PMID 19033468
- PMA1 (H(+)-exporting P2-type ATPase PMA1): S507 (PhosphoGRID); PMID 8943257
- STE50 (Ste50p): T42 (PhosphoGRID); PMID 14555477
- HEK2 (Hek2p): S358 (PhosphoGRID); S360 (PhosphoGRID); S362 (PhosphoGRID); S381 (PhosphoGRID); T352 (PhosphoGRID); T355 (PhosphoGRID); PMID 17287358, 17588515, 19779198, 20702584, 17330950, 17563356, 18407956
- OPY2 (Opy2p): S236 (PhosphoGRID); S242 (PhosphoGRID); S243 (PhosphoGRID); T239 (PhosphoGRID); PMID 20932477
- PTR3 (Ptr3p): T525 (PhosphoGRID); PMID 17984223
- DED1 (DEAD-box ATP-dependent RNA helicase DED1): S576 (PhosphoGRID); PMID 17287358, 17330950, 19684113, 19779198, 21177495

Enzyme: YCK1
